superpathway of tetracycline and oxytetracycline biosynthesis (MetaCyc pathway)

17 reactions in ModelSEED biochemistry, ordered through shared intermediates.

1. H2O + ATP + L-Glutamine + Malonyl-CoA <=> PPi + AMP + L-Glutamate + H+ + Malonamoyl-CoA
  malonyl-CoA:L-glutamine amido-ligase (AMP-forming), rxn16057; EC 6.3.5.-, 6.3.5.M2; dG'0 -7.7 +/- 0.7 kcal/mol (eQuilibrator)
2. Malonamoyl-CoA + ACP <=> CoA
  unnamed reaction, rxn46897; EC 2.3.1.M29
3. 8 H+ + 8 Malonyl-CoA + Malonamoyl-OxyC <=> 8 CoA + 8 CO2 + Nonaketamide-OxyC
  unnamed reaction, rxn41964; EC 2.3.1.260
4. C9-Reduced-Nonaketamide-OxyC <=> 2 H2O + OxyC-monocyclic
  unnamed reaction, rxn44327; EC 4.2.1.M9
5. OxyC-monocyclic <=> 2 H2O + H+ + OxyC-tricyclic
  unnamed reaction, rxn40912; EC 4.2.1.M10
6. OxyC-tricyclic <=> H+ + ACP + Pretetramid
  unnamed reaction, rxn43115
7. S-Adenosyl-L-methionine + Pretetramid <=> S-Adenosyl-homocysteine + H+ + 6-Methylpretetramide
  S-adenosyl-L-methionine:pretetramid C-methyltransferase, rxn16051; EC 2.1.1.-, 2.1.1.M31
8. NADPH + O2 + H+ + 6-Methylpretetramide => H2O + NADP + 4-Hydroxy-6-methylpretetramide
  6-methylpretetramide,NADPH:oxygen oxidoreductase (4-hydroxylating), rxn14053; EC 1.14.-.-, 1.14.13.232
9. NADPH + O2 + H+ + 4-Hydroxy-6-methylpretetramide => H2O + NADP + 4-Dedimethylamino-4-oxo-anhydrotetracycline
  4-hydroxy-6-methylpretetramide,NADPH:oxygen oxidoreductase (12a-hydroxylating), rxn14292; EC 1.14.-.-, 1.14.13.233
10. H+ + 4-Dedimethylamino-4-oxo-anhydrotetracycline + Aminated-Amine-Donors <=> 4-Dedimethyl-6-dehydro-anhydrotetracycline + Deaminated-Amine-Donors
  unnamed reaction, rxn42948; EC 2.6.1.M2
11. S-Adenosyl-L-methionine + 4-Dedimethyl-6-dehydro-anhydrotetracycline <=> S-Adenosyl-homocysteine + H+ + (4S,4aS,12aS)-3,10,11,12a-tetrahydroxy-6-methyl-4-(methylamino)-1,12-dioxo-4a,5-dihydro-4H-tetracene-2-carboxamide
  unnamed reaction, rxn41754; EC 2.1.1.335
12. S-Adenosyl-L-methionine + (4S,4aS,12aS)-3,10,11,12a-tetrahydroxy-6-methyl-4-(methylamino)-1,12-dioxo-4a,5-dihydro-4H-tetracene-2-carboxamide <=> S-Adenosyl-homocysteine + H+ + Anhydrotetracycline
  unnamed reaction, rxn48008
13. NADPH + O2 + H+ + Anhydrotetracycline => H2O + NADP + 12-Dehydrotetracycline
  anhydrotetracycline,NADPH:oxygen oxidoreductase (6-hydroxylating), rxn02851; EC 1.14.13.38
14. 12-Dehydrotetracycline + Reduced-Factor-F420 <=> Tetracycline + Oxidized-Factor-F420
  unnamed reaction, rxn41977; EC 1.3.98.4
15. NADP + C9-Reduced-Nonaketamide-OxyC <=> NADPH + H+ + Nonaketamide-OxyC
  unnamed reaction, rxn47834; EC 1.1.1.M31
16. NADPH + O2 + H+ + 12-Dehydrotetracycline => H2O + NADP + 5a,11a-Dehydrooxytetracycline
  unnamed reaction, rxn44542; EC 1.14.13.234
17. 5a,11a-Dehydrooxytetracycline + Reduced-Factor-F420 <=> Oxytetracycline + Oxidized-Factor-F420
  unnamed reaction, rxn45932

Classes: Antibiotic Biosynthesis; Secondary Metabolite Biosynthesis

Contains: 6-methylpretetramide biosynthesis; tetracycline and oxytetracycline biosynthesis